Organism: Chromohalobacter israelensis (strain ATCC BAA-138 / DSM 3043 / CIP 106854 / NCIMB 13768 / 1H11) (Chromohalobacter salexigens)

Sub-pathway: D-glyceraldehyde 3-phosphate and acetaldehyde from 2-deoxy-alpha-D-ribose 1-phosphate
Step 1 of 2: Phosphopentomutase, gene deoB (Csal_0829), UniProt Q1QZC2, EC 5.4.2.7
  2-deoxy-alpha-D-ribose 1-phosphate = 2-deoxy-D-ribose 5-phosphate [RHEA:27658]
  alpha-D-ribose 1-phosphate = D-ribose 5-phosphate [RHEA:18793]
  Cofactors: Mn(2+)
  Location: Cytoplasm
  Evidence for the pathway: by sequence model

Pathway: 2-deoxy-D-ribose 1-phosphate degradation (carbohydrate degradation) in Chromohalobacter israelensis (strain ATCC BAA-138 / DSM 3043 / CIP 106854 / NCIMB 13768 / 1H11) (Chromohalobacter salexigens).
